MNXR96422: Production of tiglylcarnitine

Reaction: (R)-carnitine + (2E)-2-methylbut-2-enoyl-CoA = CoA + O-tiglylcarnitine
Mass and charge balanced.

The same reaction in each source database:
- BiGG C51CPT1 (Production of tiglylcarnitine): Coenzyme A + Tiglyl carnitine; (E)-2-methylbut-2-enoyl carnitin = L-Carnitine + Trans-2-Methylbut-2-enoyl-CoA
